Glycan: (Gal)3 (GlcNAc)1
KEGG glycan G11223

Properties:
Mass: 707.6
Composition: (Gal)3 (GlcNAc)1

Cross-references:
GlyTouCan: G18495ED
JCGGDB: JCGG-STR015446

References:
Previato JO et al. Structural characterization of the major glycosylphosphatidylinositol membrane-anchored glycoprotein from epimastigote forms of Trypanosoma cruzi Y-strain. J Biol Chem 270:7241-50 (1995) PMID:7706263
Todeschini AR et al. Structure of O-glycosidically linked oligosaccharides from glycoproteins of Trypanosoma cruzi CL-Brener strain: evidence for the presence of O-linked sialyl-oligosaccharides. Glycobiology 11:47-55 (2001) PMID:11181561
